2-methylanthraquinone
organism not stated, Comparative Toxicogenomics Database, MeSH C073955

2-methylanthraquinone results in increased activity of protein:
- AHR (PMID 24898320)
